One subsystem of iECO26_1355, a genome-scale metabolic model of Escherichia coli O26:H11 str. 11368: 11 reactions and 38 genes.

1. Acetate kinase, EC 2.7.2.15, 2.7.2.1
   Acetate + ATP <-> Acetyl phosphate + ADP  (cytosol)
   Genes: tdcD [ECO26_4220] or ackA [ECO26_3284] or purT [ECO26_2687]

2. Phosphotransacetylase, EC 2.3.1.8
   Acetyl-CoA + Phosphate <-> Acetyl phosphate + Coenzyme A  (cytosol)
   Genes: pta [ECO26_3285] or eutI [ECO26_3501]

3. Acetyl-CoA synthetase, EC 6.2.1.1
   Acetate + ATP + Coenzyme A -> Acetyl-CoA + AMP + Diphosphate  (cytosol)
   Genes: acs [ECO26_5187]

4. Acetaldehyde dehydrogenase (acetylating), EC 1.2.1.10
   Acetaldehyde + Coenzyme A + Nicotinamide adenine dinucleotide <-> Acetyl-CoA + H+ + Nicotinamide adenine dinucleotide - reduced  (cytosol)
   Genes: mhpF [ECO26_0387] or adhE [ECO26_1752]

5. Pyruvate synthase
   Coenzyme A + 2 Flavodoxin semi oxidized + Pyruvate <-> Acetyl-CoA + CO2 + 2 Flavodoxin reduced + H+  (cytosol)
   Genes: (fldA [ECO26_0749] and ydbK [ECO26_1981]) or (fldB [ECO26_3984] and ydbK [ECO26_1981])

6. Alcohol dehydrogenase (ethanol), EC 1.1.1.71, 1.1.1.1
   Ethanol + Nicotinamide adenine dinucleotide <-> Acetaldehyde + H+ + Nicotinamide adenine dinucleotide - reduced  (cytosol)
   Genes: adhP [ECO26_2076] or adhE [ECO26_1752] or frmA [ECO26_0392]

7. Oxaloacetate decarboxylase, EC 4.1.1.3, 1.1.1.38, 1.1.1.40
   H+ + Oxaloacetate -> CO2 + Pyruvate  (cytosol)
   Genes: eda [ECO26_2688]

8. D-lactate dehydrogenase, EC 1.1.1.28
   D-Lactate + Nicotinamide adenine dinucleotide <-> H+ + Nicotinamide adenine dinucleotide - reduced + Pyruvate  (cytosol)
   Genes: dld [ECO26_3046] or ldhA [ECO26_1984]

9. Pyruvate formate lyase, EC 2.3.1.54
   Coenzyme A + Pyruvate -> Acetyl-CoA + Formate  (cytosol)
   Genes: (pflA [ECO26_1028] and pflB [ECO26_1029]) or (pflA [ECO26_1028] and tdcE [ECO26_4219]) or (pflD [ECO26_5068] and pflC [ECO26_5069]) or ((pflA [ECO26_1028] and pflB [ECO26_1029]) and yfiD [ECO26_3626])

10. Formate-hydrogen lyase
   Formate + H+ -> CO2 + Hydrogen  (cytosol)
   Genes: (fdhF [ECO26_5197] and (hyfA [ECO26_3527] and hyfB [ECO26_3528] and hyfC [ECO26_3529] and hyfD [ECO26_3530] and hyfE [ECO26_3531] and hyfF [ECO26_3532] and hyfG [ECO26_3533] and hyfH [ECO26_3534] and hyfI and hyfJ [ECO26_3537])) or (fdhF [ECO26_5197] and (hycG [ECO26_3784] and hycF [ECO26_3785] and hyfG [ECO26_3533] and hycD [ECO26_3787] and hycC [ECO26_3788] and hycB [ECO26_3789])) Closed in the default model.

11. Pyruvate flavodoxin oxidoreductase, EC 1.2.7.-, 1.2.7.1
   Coenzyme A + Flavodoxin (oxidized) - obsolete + H+ + Pyruvate -> Acetyl-CoA + CO2 + Flavodoxin (reduced) - obsolete  (cytosol)
   Genes: (fldA [ECO26_0749] and ydbK [ECO26_1981]) or (fldB [ECO26_3984] and ydbK [ECO26_1981])

Subsystem: Pyruvate Metabolism